Left side:
- chenodeoxycholoyl-CoA [chenodeoxycholoyl-CoA(4−)]: CHEBI:62989; formula C45H70N7O19P3S, charge -4; SMILES C[C@H](CCC(=O)SCCNC(=O)CCNC(=O)[C@H](O)C(C)(C)COP(=O)([O-])OP(=O)([O-])OC[C@H]1O[C@@H](n2cnc3c(N)ncnc32)[C@H](O)[C@@H]1OP(=O)([O-])[O-])[C@H]1CC[C@H]2[C@@H]3[C@H](O)C[C@@H]4C[C@H](O)CC[C@]4(C)[C@H]3CC[C@]12C
- glycine [glycine zwitterion]: CHEBI:57305; formula C2H5NO2, charge 0; SMILES [NH3+]CC(=O)[O-]
Right side:
- glycochenodeoxycholate: CHEBI:36252; formula C26H42NO5, charge -1; SMILES C[C@H](CCC(=O)NCC(=O)[O-])[C@H]1CC[C@H]2[C@@H]3[C@H](O)C[C@@H]4C[C@H](O)CC[C@]4(C)[C@H]3CC[C@]12C
- CoA [coenzyme A(4−)]: CHEBI:57287; formula C21H32N7O16P3S, charge -4; SMILES CC(C)(COP(=O)([O-])OP(=O)([O-])OC[C@H]1O[C@@H](n2cnc3c(N)ncnc32)[C@H](O)[C@@H]1OP(=O)([O-])[O-])[C@@H](O)C(=O)NCCC(=O)NCCS
- H(+) [hydron]: CHEBI:15378; formula H, charge 1; SMILES [H+]
Reaction SMILES (left to right): [H][C@@]12C[C@H](O)CC[C@]1(C)[C@@]1([H])CC[C@]3(C)[C@@]([H])([C@]([H])(C)CCC(=O)SCCNC(=O)CCNC(=O)[C@H](O)C(C)(C)COP(=O)([O-])OP(=O)([O-])OC[C@H]4O[C@@H](N5C=NC6=C5N=CN=C6N)[C@H](O)[C@@H]4OP(=O)([O-])[O-])CC[C@@]3([H])[C@]1([H])[C@H](O)C2.[NH3+]CC(=O)[O-]>>[H][C@@]12C[C@H](O)CC[C@]1(C)[C@@]1([H])CC[C@@]3(C)[C@@]([H])(CC[C@]3([H])[C@H](C)CCC(=O)NCC(=O)[O-])[C@]1([H])[C@H](O)C2.CC(C)(COP(=O)([O-])OP(=O)([O-])OC[C@H]1O[C@@H](N2C=NC3=C2N=CN=C3N)[C@H](O)[C@@H]1OP(=O)([O-])[O-])[C@@H](O)C(=O)NCCC(=O)NCCS.[H+]
Status: approved, chemically balanced.

Enzymes curated in Swiss-Prot (3 proteins, 3 organisms):
- Homo sapiens (Human): BAAT, Bile acid-CoA:amino acid N-acyltransferase (Q14032; physiological direction left-to-right; experimental; PMID:12810727)
- Mus musculus (Mouse): Baat, Bile acid-CoA:amino acid N-acyltransferase (Q91X34; physiological direction left-to-right; by similarity)
- Rattus norvegicus (Rat): Baat, Bile acid-CoA:amino acid N-acyltransferase (Q63276; physiological direction left-to-right; by similarity)

Literature: PMID:12810727, PMID:624713

These participants make up RHEA:49788: chenodeoxycholoyl-CoA + glycine = glycochenodeoxycholate + CoA + H(+)
Gene Ontology function: GO:0047961 glycine N-acyltransferase activity
Cross-references: Reactome R-HSA-193491.3; MetaCyc RXN-9851; KEGG R08744
Specific form of: an acyl-CoA + glycine = an N-acylglycine + CoA + H(+) (RHEA:19869)
